(glutathione)4[2Fe(III)-2S] cluster (cpd39350) in ModelSEED biochemistry

formula C40H62Fe2N12O24S6, charge -4; SMILES [NH3+][C@@H](CCC(=O)N[C@@H](C[S][FeH]1([S]C[C@H](NC(=O)CC[C@H]([NH3+])C(=O)[O-])C(=O)NCC(=O)[O-])[S][FeH]([S]C[C@H](NC(=O)CC[C@H]([NH3+])C(=O)[O-])C(=O)NCC(=O)[O-])([S]C[C@H](NC(=O)CC[C@H]([NH3+])C(=O)[O-])C(=O)NCC(=O)[O-])[S]1)C(=O)NCC(=O)[O-])C(=O)[O-]; InChIKey IDTNQDIRRGSCRY-JKYQTTSOSA-F

ChEBI 167627

Formed in:
- H2O [inside] + ATP [inside] + (glutathione)4[2Fe(III)-2S] cluster [inside] => ADP [inside] + Phosphate [inside] + H+ [inside] + (glutathione)4[2Fe(III)-2S] cluster [outside] (rxn56222)